# ERK-DUSP4 negative feedback pathway
KEGG network element N01774, Homo sapiens
Type: Reference

## Definition
SAM -- DNMT3A -| DUSP4 -| ERK

## Steps
(1) SAM (S-Adenosyl-L-methionine) binds DNMT3A.
(2) DNMT3A inhibits DUSP4.
(3) DUSP4 inhibits ERK (MAPK1, MAPK3).

## Metabolites
- S-Adenosyl-L-methionine (C00019)

## Genes
- DNMT3A; DNA methyltransferase 3 alpha (GeneID 1788)
- DUSP4; dual specificity phosphatase 4 (GeneID 1846)
- MAPK1; mitogen-activated protein kinase 1 (GeneID 5594)
- MAPK3; mitogen-activated protein kinase 3 (GeneID 5595)

## Network maps
- Efferocytosis (nt06535)

## Pathways
- Efferocytosis (hsa04148)

## References
- Ampomah PB et al. Macrophages use apoptotic cell-derived methionine and DNMT3A during efferocytosis to promote tissue resolution. Nat Metab 4:444-457 (2022) doi:10.1038/s42255-022-00551-7
- Kalinkova L et al. Targeting DNA Methylation in Leukemia, Myelodysplastic Syndrome, and Lymphoma: A Potential Diagnostic, Prognostic, and Therapeutic Tool. Int J Mol Sci 24:ijms24010633 (2022) doi:10.3390/ijms24010633
